Decrease, dihydrotestosterone (DHT) levels leads to Reduction, Plasma 17beta-estradiol concentrations
Key event relationship 1881, AOP-Wiki
Upstream event: Decrease, dihydrotestosterone (DHT) levels
Downstream event: Reduction, Plasma 17beta-estradiol concentrations

Part of:
- Inhibition of 5α-reductase leading to decreased population growth rate via impaired fecundity in female fish (AOP 289)